Possible Homo sapiens genes, matched automatically to the figure's text: FOXM1, CENPF, AURKB, AREG, CENPE, IL6, BIRC5, BUB1B, TLR7, IL16, TRAF2, EZR, KIN, CCL3, CDC45

Caption: IPA regulatory network with the highest consistency score (6.414) in ASCs isolated from three patients (after RNA pooling) and stimulated with the PDGF2 peptide (1 μg/mL) compared with parallel controls untreated with PDGF2. The consistency score is a measurement used to describe the relationship among the observed expression profile and upstream and downstream regulatory effects. The values below the molecules correspond to log2-fold changes in expression and p-value. Negative and positive values indicate a decrease and an increase in expression, respectively. In the bottom panel, the arrow shows the activation or inhibition of a downstream effect. ASCs, adipose-derived stem cells; IPA, Ingenuity Pathway Analysis.
Paper: Development of a Peptide Derived from Platelet-Derived Growth Factor (PDGF-BB) into a Potential Drug Candidate for the Treatment of Wounds. Milena Deptuła, et al. Adv Wound Care (New Rochelle).  December 2020;9(12):657-675. PMC7698658, F5
Pathway figure: Development of a Peptide Derived from Platelet-Derived Growth Factor (PDGF-BB) into a Potential Drug Candidate for the Treatment of Wounds
